galactan degradation locus of Bifidobacterium animalis subsp. animalis (PUL0137)

Experimentally studied polysaccharide utilization locus (dbCAN-PUL).
Substrate: galactan
Direction: degradation
Organism: Bifidobacterium animalis subsp. animalis
Genome: CP028460, 589943-596176
Loci: CNCMI4602_0490-CNCMI4602_0492
Evidence: sequence homology analysis
PMID: 30306201
CAZyme families: GH2
Paper: Staying alive: growth and survival of Bifidobacterium animalis subsp. animalis under in vitro and in vivo conditions. 30306201, Appl Microbiol Biotechnol. 2018 Dec;102(24):10645-10663. doi: 10.1007/s00253-018-9413-7. Epub 2018 Oct 10.

Members of the Bifidobacterium genus are widely used as probiotics in fermented milk products. Bifidobacterium animalis subsp. animalis CNCM I-4602 grows and survives poorly in reconstituted skimmed milk (RSM). Availing of genome and transcriptome information, this poor growth and survival phenotype in milk was substantially improved by the addition of certain compounds, such as yeast extract, uric acid, glutathione, cysteine, ferrous sulfate, and a combination of magnesium sulfate and manganese sulfate. Carbohydrate utilization of CNCM I-4602 was also investigated, allowing the identification of several carbohydrate utilization gene clusters, and highlighting this strain's inability to utilize lactose, unlike the type strain of this subspecies, B. animalis subsp. animalis ATCC25527 and the B. animalis subsp. lactis subspecies. In addition, the ability of B. animalis subsp. animalis CNCM I-4602 to colonize a murine model was investigated, which showed that this strain persists in the murine gut for a period of at least 4 weeks. Associated in vivo transcriptome analysis revealed that, among other genes, a gene cluster encoding a predicted type IVb tight adherence (Tad) pilus was upregulated, indicating that this extracellular structure plays a role in the colonization/adaptation of the murine gastrointestinal tract by this strain.

Genes in order:

CNCMI4602_0490, 1-1518 (-): transporter, TC 2.A.2.2.3
CNCMI4602_0491, 1828-5031 (+): CAZyme, GH2
CNCMI4602_0492, 5239-6234 (-): transcription factor, LacI,DBD-SUPERFAMILY + 0044558